References for The TseL Toxin (TseL) Family (TC 1.C.132)

Dong, T.G., B.T. Ho, D.R. Yoder-Himes, and J.J. Mekalanos. (2013). Identification of T6SS-dependent effector and immunity proteins by Tn-seq in Vibrio cholerae. Proc. Natl. Acad. Sci. USA 110: 2623-2628.
Kamal, F., X. Liang, K. Manera, T.T. Pei, H. Kim, L.G. Lam, A. Pun, S.J. Hersch, and T.G. Dong. (2020). Differential Cellular Response to Translocated Toxic Effectors and Physical Penetration by the Type VI Secretion System. Cell Rep 31: 107766.
Liang, X., F. Kamal, T.T. Pei, P. Xu, J.J. Mekalanos, and T.G. Dong. (2019). An onboard checking mechanism ensures effector delivery of the type VI secretion system in. Proc. Natl. Acad. Sci. USA 116: 23292-23298.
Miyata, S.T., D. Unterweger, S.P. Rudko, and S. Pukatzki. (2013). Dual expression profile of type VI secretion system immunity genes protects pandemic Vibrio cholerae. PLoS Pathog 9: e1003752.
Unterweger, D., B. Kostiuk, R. Ă–tjengerdes, A. Wilton, L. Diaz-Satizabal, and S. Pukatzki. (2015). Chimeric adaptor proteins translocate diverse type VI secretion system effectors in Vibrio cholerae. EMBO. J. 34: 2198-2210.